Organism: Rattus norvegicus
Source: PhosphoSitePlus regulatory sites

Modified sites with a known effect (2):
- S139 phosphorylation: FETQKYLsPPERKRL | domain Homeodomain | process: cell cycle regulation; cell growth, induced | note: neointima formation ex vivo | PMID 28927755
- S153 phosphorylation: LAKMLQLsERQVKTW | domain Homeodomain | process: cell cycle regulation; cell growth, induced | note: neointima formation ex vivo | PMID 28927755

Protein: Hhex (hematopoietically expressed homeobox)
Protein type: DNA-binding; Transcription factor
UniProt: F7F7Q9
